Olfr1225 (MGI:MGI:3031059)
GO-CAM causal activity model. Organism: Mus musculus.

Annotated activities:
- Or4c120 acts causally upstream of or within G protein-coupled receptor signaling pathway [PMID 14611657]
- Or4c120 acts causally upstream of or within sensory perception of smell [PMID 14611657]
- Or4c120 has olfactory receptor activity [PMID 14611657]
Other statements:
- Or4c120 (located in membrane) [PMID 14611657]